Organism: Pelobacter propionicus (strain DSM 2379 / NBRC 103807 / OttBd1)

Sub-pathway: N-acetyl-alpha-D-glucosamine 1-phosphate from alpha-D-glucosamine 6-phosphate (route II)
Step 2 of 2: Bifunctional protein GlmU, gene glmU (Ppro_0501), UniProt A1ALB2, EC 2.7.7.23, 2.3.1.157
  alpha-D-glucosamine 1-phosphate + acetyl-CoA = N-acetyl-alpha-D-glucosamine 1-phosphate + CoA + H(+) [RHEA:13725]
  N-acetyl-alpha-D-glucosamine 1-phosphate + UTP + H(+) = UDP-N-acetyl-alpha-D-glucosamine + diphosphate [RHEA:13509]
  Cofactors: Mg(2+)
  Location: Cytoplasm
  Evidence for the pathway: by sequence model

Sub-pathway: UDP-N-acetyl-alpha-D-glucosamine from N-acetyl-alpha-D-glucosamine 1-phosphate
Step 1 of 1: Bifunctional protein GlmU, gene glmU (Ppro_0501), UniProt A1ALB2, EC 2.7.7.23, 2.3.1.157
  alpha-D-glucosamine 1-phosphate + acetyl-CoA = N-acetyl-alpha-D-glucosamine 1-phosphate + CoA + H(+) [RHEA:13725]
  N-acetyl-alpha-D-glucosamine 1-phosphate + UTP + H(+) = UDP-N-acetyl-alpha-D-glucosamine + diphosphate [RHEA:13509]
  Cofactors: Mg(2+)
  Location: Cytoplasm
  Function: Catalyzes the last two sequential reactions in the de novo biosynthetic pathway for UDP-N-acetylglucosamine (UDP-GlcNAc). The C-terminal domain catalyzes the transfer of acetyl group from acetyl coenzyme A to glucosamine-1-phosphate (GlcN-1-P) to produce N-acetylglucosamine-1-phosphate (GlcNAc-1-P), which is converted into UDP-GlcNAc by the transfer of uridine 5-monophosphate (from uridine 5-triphosphate), a reaction catalyzed by the N-terminal domain.
  Evidence for the pathway: by sequence model

Pathway: UDP-N-acetyl-alpha-D-glucosamine biosynthesis (nucleotide-sugar biosynthesis) in Pelobacter propionicus (strain DSM 2379 / NBRC 103807 / OttBd1).
